MNXR150882: FAD:protein FMN transferase

Reaction: FAD + L-threonine residue = 4 H(+) + AMP + a [protein]-FMN-L-threonine
Mass and charge balanced.
EC numbers: 2.7.1.180 (FAD:protein FMN transferase)

The same reaction in each source database:
- MetaCyc RXN-14461: FAD + a [protein]-L-threonine => a [protein]-FMN-L-threonine + AMP
- ModelSEED rxn48468: FAD + Proteins-L-Threonines = AMP + 2 H+ + Protein-flavinated-threonines
